# Rex regulon

Organism: Arthrobacter sp. FB24
Source: RegPrecise 3
Regulator type: Transcription factor
Regulation mode: repressor
Size: 5 genes in 3 operons
Method: comparative genomics reconstruction; positions are relative to the first gene's start codon

Regulated operons:
- whiB. Site: TAGTGAATATTTTCACAA at -60 (score 5.5). Genes: whiB (Arth_2697): WhiB-family transcriptional regulator involved in differentiation and sporulation.
- ndh. Site: TAGTGAAGATTTTCACAA at -37 (score 5.5). Genes: ndh (Arth_1152): NADH dehydrogenase (EC 1.6.99.3).
- pdhA-pdhB-pdhC. Site: TTGTGAGTATGGTCACAA at -113 (score 4.8). Genes: pdhA (Arth_1381): pyruvate dehydrogenase E1 component, alpha subunit; pdhB (Arth_1382): Pyruvate dehydrogenase E1 component, beta subunit; pdhC (Arth_1383): Pyruvate dehydrogenase E2 (dihydrolipoamide acetyltransferase).

Biological process: Energy metabolism
Effector: NADH
Regulator family: Rex
Regulator locus tag: Arth_3297
Regulog: Rex - Actinomycetales
